RHO GTPase Effectors

Organism: Homo sapiens
Source: Reactome R-HSA-195258

Parent pathway: Signaling by Rho GTPases
Sub-pathways:
- RHO GTPases Activate ROCKs
- RHO GTPases Activate WASPs and WAVEs
- RHO GTPases activate KTN1
- RHO GTPases activate PKNs
- RHO GTPases Activate Rhotekin and Rhophilins
- RHO GTPases activate PAKs
- RHO GTPases Activate NADPH Oxidases
- RHO GTPases activate IQGAPs
- RHO GTPases Activate Formins
- RHO GTPases activate CIT
- RHO GTPases regulate CFTR trafficking

RHO GTPases regulate cell behaviour by activating a number of downstream effectors that regulate cytoskeletal organization, intracellular trafficking and transcription (reviewed by Sahai and Marshall 2002).
One of the best studied RHO GTPase effectors are protein kinases ROCK1 and ROCK2, which are activated by binding RHOA, RHOB or RHOC. ROCK1 and ROCK2 phosphorylate many proteins involved in the stabilization of actin filaments and generation of actin-myosin contractile force, such as LIM kinases and myosin regulatory light chains (MRLC) (Amano et al. 1996, Ishizaki et al. 1996, Leung et al. 1996, Ohashi et al. 2000, Sumi et al. 2001, Riento and Ridley 2003, Watanabe et al. 2007).
PAK1, PAK2 and PAK3, members of the p21-activated kinase family, are activated by binding to RHO GTPases RAC1 and CDC42 and subsequent autophosphorylation and are involved in cytoskeleton regulation (Manser et al. 1994, Manser et al. 1995, Zhang et al. 1998, Edwards et al. 1999, Lei et al. 2000, Parrini et al. 2002; reviewed by Daniels and Bokoch 1999, Szczepanowska 2009).
RHOA, RHOB, RHOC and RAC1 activate protein kinase C related kinases (PKNs) PKN1, PKN2 and PKN3 (Maesaki et al. 1999, Zong et al. 1999, Owen et al. 2003, Modha et al. 2008, Hutchinson et al. 2011, Hutchinson et al. 2013), bringing them in proximity to the PIP3-activated PDPK1 (PDK1) and thus enabling PDPK1-mediated phosphorylation of PKN1, PKN2 and PKN3 (Flynn et al. 2000, Torbett et al. 2003). PKNs play important roles in cytoskeleton organization (Hamaguchi et al. 2000), regulation of cell cycle (Misaki et al. 2001), receptor trafficking (Metzger et al. 2003) and apoptosis (Takahashi et al. 1998). PKN1 is also involved in the ligand-dependent transcriptional activation by the androgen receptor (Metzger et al. 2003, Metzger et al. 2005, Metzger et al. 2008).
Citron kinase (CIT) binds RHO GTPases RHOA, RHOB, RHOC and RAC1 (Madaule et al. 1995), but the mechanism of CIT activation by GTP-bound RHO GTPases has not been elucidated. CIT and RHOA are implicated to act together in Golgi apparatus organization through regulation of the actin cytoskeleton (Camera et al. 2003). CIT is also involved in the regulation of cytokinesis through its interaction with KIF14 (Gruneberg et al. 2006, Bassi et al. 2013, Watanabe et al. 2013).
RHOA, RHOG, RAC1 and CDC42 bind kinectin (KTN1), a kinesin anchor protein involved in kinesin-mediated vesicle motility (Vignal et al. 2001, Hotta et al. 1996). The effect of RHOG activity on cellular morphology, exhibited in the formation of microtubule-dependent cellular protrusions, depends both on RHOG interaction with KTN1, as well as on the kinesin activity (Vignal et al. 2001). RHOG and KTN1 also cooperate in microtubule-dependent lysosomal transport (Vignal et al. 2001).
IQGAP proteins IQGAP1, IQGAP2 and IQGAP3, bind RAC1 and CDC42 and stabilize them in their GTP-bound state (Kuroda et al. 1996, Swart-Mataraza et al. 2002, Wang et al. 2007). IQGAPs bind F-actin filaments and modulate cell shape and motility through regulation of G-actin/F-actin equilibrium (Brill et al. 1996, Fukata et al. 1997, Bashour et al. 1997, Wang et al. 2007, Pelikan-Conchaudron et al. 2011). Binding of IQGAPs to F-actin is inhibited by calmodulin (Bashour et al. 1997, Pelikan-Conchaudron et al. 2011). IQGAP1 is involved in the regulation of adherens junctions through its interaction with E-cadherin (CDH1) and catenins (CTTNB1 and CTTNA1) (Kuroda et al. 1998, Hage et al. 2009). IQGAP1 contributes to cell polarity and lamellipodia formation through its interaction with microtubules (Fukata et al. 2002, Suzuki and Takahashi 2008).
RHOQ (TC10) regulates the trafficking of CFTR (cystic fibrosis transmembrane conductance regulator) by binding to the Golgi-associated protein GOPC (also known as PIST, FIG and CAL). In the absence of RHOQ, GOPC bound to CFTR directs CFTR for lysosomal degradation, while GTP-bound RHOQ directs GOPC:CFTR complex to the plasma membrane, thereby rescuing CFTR (Neudauer et al. 2001, Cheng et al. 2005).
RAC1 and CDC42 activate WASP and WAVE proteins, members of the Wiskott-Aldrich Syndrome protein family. WASPs and WAVEs simultaneously interact with G-actin and the actin-related ARP2/3 complex, acting as nucleation promoting factors in actin polymerization (reviewed by Lane et al. 2014).
RHOA, RHOB, RHOC, RAC1 and CDC42 activate a subset of formin family members. Once activated, formins bind G-actin and the actin-bound profilins and accelerate actin polymerization, while some formins also interact with microtubules. Formin-mediated cytoskeletal reorganization plays important roles in cell motility, organelle trafficking and mitosis (reviewed by Kuhn and Geyer 2014).
Rhotekin (RTKN) and rhophilins (RHPN1 and RHPN2) are effectors of RHOA, RHOB and RHOC and have not been studied in detail. They regulate the organization of the actin cytoskeleton and are implicated in the establishment of cell polarity, cell motility and possibly endosome trafficking (Sudo et al. 2006, Watanabe et al. 1996, Fujita et al. 2000, Peck et al. 2002, Mircescu et al. 2002). Similar to formins (Miralles et al. 2003), cytoskeletal changes triggered by RTKN activation may lead to stimulation of SRF-mediated transcription (Reynaud et al. 2000).
RHO GTPases RAC1 and RAC2 are needed for activation of NADPH oxidase complexes 1, 2 and 3 (NOX1, NOX2 and NOX3), membrane associated enzymatic complexes that use NADPH as an electron donor to reduce oxygen and produce superoxide (O2-). Superoxide serves as a secondary messenger and also directly contributes to the microbicidal activity of neutrophils (Knaus et al. 1991, Roberts et al. 1999, Kim and Dinauer 2001, Jyoti et al. 2014, Cheng et al. 2006, Miyano et al. 2006, Ueyama et al. 2006).
References, PMID: 23444367, 18066052, 12778124, 8702756, 16979770, 16431929, 7559638, 8798539, 24914801, 8617235, 12514133, 9751706, 8543060, 10591629, 8107774, 16636067, 17151359, 16762923, 21730051, 12783890, 10619026, 24128008, 10652353, 11948177, 16079795, 23875749, 10975528, 9988689, 18237546, 10753910, 9368021, 10940294, 8756646, 14514689, 10559936, 14595335, 19737400, 10072071, 17244649, 9199170, 21351730, 23716662, 18006505, 19513348, 12110184, 10924361, 15546864, 11804587, 24969695, 12473120, 11145705, 8816443, 1660188, 16507994, 10470034, 11162552, 8571126, 11018042, 11689693, 12221077, 12635176, 8769096, 9694656, 12732141, 9535855

Members (sub-pathways included) (273): ABI1, ABI2, ABL1, ACTB, ACTG1, ACTR2, ACTR3, AHCTF1, AR, ARPC1A, ARPC1B, ARPC2, ARPC3, ARPC4, ARPC5, AURKB, B9D2, BAIAP2, BIRC5, BRK1, BTK, BUB1, BUB1B, BUB3, CALM1, CDC20, CDC25C, CDC42, CDCA8, CDH1, CDKN1B, CENPA, CENPC, CENPE, CENPF, CENPH, CENPI, CENPK, CENPL, CENPM, CENPN, CENPO, CENPP, CENPQ, CENPS, CENPT, CENPU, CFL1, CFTR, CIT, CKAP5, CLASP1, CLASP2, CLIP1, CTNNA1, CTNNB1, CTTN, CYBA, CYBB, CYFIP1, CYFIP2, DAAM1, DIAPH1, DIAPH2, DIAPH3, DLG4, DSN1, DVL1, DVL2, DVL3, DYNC1H1, DYNC1I1, DYNC1I2, DYNC1LI1, DYNC1LI2, DYNLL1, DYNLL2, ERCC6L, EVL, FLNA, FMNL1, FMNL2, FMNL3, GOPC, GRB2, H2AB1, H2AC14, H2AC18, H2AC20, H2AC4, H2AC6, H2AC7, H2AJ, H2AX, H2AZ2, H2BC1, H2BC11, H2BC12, H2BC12L, H2BC13, H2BC14, H2BC15, H2BC17, H2BC21, H2BC26, H2BC3, H2BC4, H2BC5, H2BC9, H3-3A, H3C1, H3C15, H4C1, INCENP, IQGAP1, IQGAP2, IQGAP3, ITGB1, ITGB3BP, KDM1A, KDM4C, KIF14, KIF18A, KIF2A, KIF2B, KIF2C, KIF5A, KIF5B, KLC1, KLC2, KLC3, KLC4, KLK2, KLK3, KNL1, KNTC1, KTN1, LIMK1, LIMK2, LIN7B, MAD1L1, MAD2L1, MAPK1, MAPK11, MAPK14, MAPK3, MAPRE1, MEN1, MIS12, MRTFA, MYH10, MYH11, MYH14, MYH9, MYL12B, MYL6, MYL9, MYLK, NCF1, NCF2, NCF4, NCK1, NCKAP1, NCKAP1L, NCKIPSD, NCOA2, NDC80, NDE1, NDEL1, NF2, NOX1, NOX3, NOXA1, NOXO1, NSL1, NUDC, NUF2, NUP107, NUP133, NUP160, NUP37, NUP43, NUP85, NUP98, PAFAH1B1, PAK1, PAK2, PAK3, PDPK1, PFN1, PFN2, PIK3C3, PIK3R4, PIN1, PKN1, PKN2, PKN3, PLK1, PMF1, PPP1CB, PPP1CC, PPP1R12A, PPP1R12B, PPP1R14A, PPP2CA, PPP2CB, PPP2R1A, PPP2R1B, PPP2R5A, PPP2R5B, PPP2R5C, PPP2R5D, PPP2R5E, PRC1, PRKCA, PRKCB, PRKCD, PRKCZ, PTK2, RAC1, RAC2, RANBP2, RANGAP1, RCC2, RHOA, RHOB, RHOC, RHOD, RHOG, RHOQ, RHPN1, RHPN2, ROCK1, ROCK2, ROPN1, RPS27, RTKN, S100A8, S100A9, SCAI, SEC13, SEH1L, SFN, SGO1, SGO2, SKA1, SKA2, SPC24, SPC25, SPDL1, SRC, SRF, SRGAP2, TAOK1, TAX1BP3, WAS, WASF1, WASF2, WASF3, WASL, WIPF1, WIPF2, WIPF3, XPO1, YWHAB, YWHAE, YWHAG, YWHAH, YWHAQ, YWHAZ, ZW10, ZWILCH, ZWINT